MNXR114198: reaction in the MetaNetX namespace

Reaction: Tabtoxin biosynthesis intermediate 2 (MNXM148118) = Tabtoxin biosynthesis intermediate 3 (MNXM148119)
Not balanced or not checked.

The same reaction in each source database:
- KEGG R10886: C20912 <=> C20913
